# lipopolysaccharide core heptose(I) kinase
EC 2.7.1.235
Class: Transferases > Transferring phosphorus-containing groups > Phosphotransferases with an alcohol group as acceptor
Systematic name: ATP:an alpha-Hep-(1->3)-alpha-Hep-(1->5)-[alpha-Kdo-(2->4)]-alpha-Kdo-(2->6)-[lipid A] heptoseI 4-O-phosphotransferase
Also called: WaaP; RfaP

[Reaction]
  ATP + an alpha-Hep-(1->3)-alpha-Hep-(1->5)-[alpha-Kdo-(2->4)]-alpha-Kdo-(2->6)-[lipid A] = ADP + an alpha-Hep-(1->3)-4-O-phospho-alpha-Hep-(1->5)-[alpha-Kdo-(2->4)]-alpha-Kdo-(2->6)-[lipid A]

[Reactions in KEGG]
  ATP + G13205 <=> ADP + G13206 (R12951)

[Substrates]
  ATP; alpha-Hep-(1->3)-alpha-Hep-(1->5)-[alpha-Kdo-(2->4)]-alpha-Kdo-(2->6)-[lipid A]

[Products]
  ADP; alpha-Hep-(1->3)-4-O-phospho-alpha-Hep-(1->5)-[alpha-Kdo-(2->4)]-alpha-Kdo-(2->6)-[lipid A]

[Comment]
  The enzyme catalyses the phosphorylation of L-glycero-D-manno-heptose I (the first heptose added to the lipid, Hep I) in the biosynthesis of the inner core oligosaccharide of the lipopolysaccharide (endotoxin) of some Gram-negative bacteria.

[Orthologs]
  lipopolysaccharide core heptose(I) kinase (waaP, rfaP, K02848): E. coli waaP

[History]
  EC 2.7.1.235 created 2021

[References]
  Yethon JA and Whitfield C. Purification and characterization of WaaP from Escherichia coli, a lipopolysaccharide kinase essential for outer membrane stability. J Biol Chem 276:5498-504 (2001) PMID:11069912
  Zhao X and Lam JS. WaaP of Pseudomonas aeruginosa is a novel eukaryotic type protein-tyrosine kinase as well as a sugar kinase essential for the biosynthesis of core lipopolysaccharide. J Biol Chem 277:4722-30 (2002) PMID:11741974
  Kreamer NNK et al. Acylated-acyl carrier protein stabilizes the Pseudomonas aeruginosa WaaP lipopolysaccharide heptose kinase. Sci Rep 8:14124 (2018) PMID:30237436
